Qigesan reduces the motility of esophageal cancer cells via inhibiting Gas6/Axl and NFKB expression
Qigesan reduces the motility of esophageal cancer cells via inhibiting Gas6/Axl and NF-κB expression. Lingyu Kong, et al. Biosci Rep. 2019 Jun 28;39(6):BSR20190850. PMC6549095, F7

QGS regulates Gas6/Axl by inhibiting the binding of Gas6 and Axl, thus inhibits PI3K, AKT, and NF-κB pathway, and QGS decreasing expression of NF-κB nucleus, then inhibiting tumor cell invasion and migration via reduces the expression of MMP2 and MMP9.

Candidate Homo sapiens genes, from OCR of the figure and alias matching: AXL, GAS6, MMP2, MMP9
Candidate Mus musculus genes, from OCR of the figure and alias matching: Axl, Gas6, Mmp2, Mmp9
